17-alpha-Hydroxylase Deficiency (CYP17)
Source: PathBank, through Pathway Commons. Organism: Homo sapiens.
Pathway Commons derived these pairs by rule from the database's reactions. Any PMIDs belong to those reactions, and may not test the pair.

Network:
- AKR1C4 catalyses a step that precedes the step catalysed by AKR1D1 [PMID 18624455, 21570127].
- AKR1D1 catalyses a step that precedes the step catalysed by AKR1C4 [PMID 7508385, 11158055, 12543708, 12604236, 18624455].
- CYP11A1 catalyses a step that precedes the step catalysed by CYP17A1.
- CYP11B1 catalyses a step that precedes the step catalysed by CYP11B2.
- CYP17A1 catalyses a step that precedes the step catalysed by CYP11A1; CYP21A2 [PMID 1864962, 3038528, 3487786, 7893148, 10406467, 16541276 and 3 more]; HSD3B1 [PMID 1944309, 2243100, 2770297, 9536209, 9931027, 10406467 and 15 more].
- CYP21A2 catalyses a step that precedes the step catalysed by CYP17A1, HSD11B2, HSD3B1, HSD3B2.
- HSD3B1 catalyses a step that precedes the step catalysed by CYP17A1 [PMID 1714904, 1944309, 2243100, 2770297, 2843762, 8550762 and 8 more]; CYP21A2 [PMID 1496017, 1864962, 1944309, 2243100, 2770297, 3038528 and 6 more].
- HSD3B2 catalyses a step that precedes the step catalysed by HSD11B2.
- Each of Dihydrocortisol, 5beta-dihydroaldosterone is consumed under control of AKR1C4, AKR1D1.
- Each of 3a,21-Dihydroxy-5b-pregnane-11,20-dione, 11b,21-Dihydroxy-5b-pregnane-3,20-dione, tetrahydrocortisol, Urocortisone is consumed under control of AKR1C4.
- 11b,17a,21-Trihydroxypreg-nenolone is consumed under control of HSD3B2.
- Each of 11b-Hydroxyprogesterone, dioxygen is consumed under control of CYP21A2.
- Each of 21-Deoxycortisol, electron donor is consumed under control of CYP17A1, CYP21A2.
- Each of (20R,22R)-20,22-dihydroxycholesterol, 22b-Hydroxycholesterol, (20R)-17alpha,20-dihydroxycholesterol is consumed under control of CYP11A1.
- 20-hydroxycholesterol is consumed under control of CYP11A1, CYP17A1.
- acceptor is consumed under control of CYP17A1.
- Each of NAD(+), 21-hydroxypregnenolone is consumed under control of HSD3B1.
- cholesterol is consumed under control of CYP11A1 [PMID 3024157, 9578606, 10888668, 11226075, 16054388, 16199348 and 2 more].
- 18-hydroxycorticosterone is consumed under control of CYP11B2 [PMID 1594605, 2256920, 2592361, 9177280, 9360501, 9625333 and 2 more].
- pregnenolone is consumed under control of CYP17A1 [PMID 1714904, 2843762, 7893148, 8550762, 9326943, 9435441 and 14 more]; CYP21A2; HSD3B1 [PMID 1944309, 2243100, 2770297, 12832414, 16023337, 16054388].
- corticosterone is consumed under control of CYP11B1, HSD11B2.
- cortisone is consumed under control of AKR1D1 [PMID 25500266].
- 11-deoxycorticosterone is consumed under control of CYP11B1 [PMID 11196410, 16054388].
- progesterone is consumed under control of AKR1D1 [PMID 18624455, 30928400]; CYP11B2; CYP17A1 [PMID 1714904, 2843762, 7893148, 8550762, 9326943, 9435441 and 12 more]; CYP21A2 [PMID 1496017, 1864962, 3038528, 3267225, 3487786, 8518786 and 7 more].
- 3alpha-hydroxy-5beta-pregnan-20-one is consumed under control of AKR1C4 [PMID 12604236].
- 17alpha-hydroxyprogesterone is consumed under control of CYP11B1; CYP21A2 [PMID 1864962, 3038528, 3487786, 16541276, 18381579, 18381580 and 1 more].
- cortisol is consumed under control of AKR1D1 [PMID 21276783, 30928400]; HSD11B2 [PMID 1885595, 2889032, 7859916, 11673786, 15466942, 17515840 and 3 more]; HSD3B2.
- 17,21-dihydroxy-5beta-pregnane-3,11,20-trione is consumed under control of AKR1C4 [PMID 8543560]; AKR1D1.
- 17alpha,21-dihydroxypregnenolone is consumed under control of CYP11B1, CYP21A2, HSD3B1.
- 11-deoxycortisol is consumed under control of CYP11B1 [PMID 1594605, 1741400, 2022736, 2592361, 8506298, 8768848 and 8 more].
- 17alpha-hydroxypregnenolone is consumed under control of CYP21A2; HSD3B1 [PMID 1944309, 2243100, 2770297, 12205101, 12832414].
- 5alpha-pregnane-3,20-dione is consumed under control of AKR1C4 [PMID 7382504, 10998348, 12604236]; AKR1D1.
- Tetrahydrocorticosterone is consumed under control of AKR1C4, HSD11B1.
- Dihydrocortisol is used to produce cortisol, tetrahydrocortisol.
- Each of 3a,21-Dihydroxy-5b-pregnane-11,20-dione, 11-dehydrocorticosterone is used to produce 21-Hydroxy-5b-pregnane-3,11,20-trione.
- 11b,17a,21-Trihydroxypreg-nenolone is used to produce cortisol.
- 11b,21-Dihydroxy-5b-pregnane-3,20-dione is used to produce Tetrahydrocorticosterone.
- 11b-Hydroxyprogesterone is used to produce acceptor, corticosterone.
- 21-Deoxycortisol is used to produce 11b-Hydroxyprogesterone, acceptor, cortisol, electron donor.
- (20R,22R)-20,22-dihydroxycholesterol is used to produce 4-methylpentanal, pregnenolone [PMID 3024157, 9578606, 21636783].
- 20-hydroxycholesterol is used to produce (20R)-17alpha,20-dihydroxycholesterol, (20R,22R)-20,22-dihydroxycholesterol.
- electron donor is used to produce 11-deoxycorticosterone, 11-deoxycortisol, 17alpha-hydroxypregnenolone, 17alpha-hydroxyprogesterone, 21-hydroxypregnenolone, acceptor, corticosterone, cortisol, water.
- acceptor is used to produce 11b-Hydroxyprogesterone, electron donor.
- dioxygen is used to produce 11-deoxycorticosterone, acceptor, water.
- NAD(+) is used to produce NADH, hydron, progesterone.
- cholesterol is used to produce 20-hydroxycholesterol [PMID 1525048]; 22b-Hydroxycholesterol.
- 18-hydroxycorticosterone is used to produce aldosterone [PMID 2256920, 2592361].
- pregnenolone is used to produce 21-hydroxypregnenolone, NADH, acceptor, hydron; progesterone [PMID 16023337]; 17alpha-hydroxypregnenolone [PMID 7893148, 10406467].
- corticosterone is used to produce 11-dehydrocorticosterone, 11b,21-Dihydroxy-5b-pregnane-3,20-dione; 18-hydroxycorticosterone [PMID 2256920, 2592361].
- Each of cortisone, Urocortisone is used to produce 17,21-dihydroxy-5beta-pregnane-3,11,20-trione.
- 11-deoxycorticosterone is used to produce corticosterone [PMID 1741400, 2592361].
- progesterone is used to produce 11b-Hydroxyprogesterone, 5alpha-pregnane-3,20-dione, acceptor, water; 11-deoxycorticosterone [PMID 3038528, 3487786, 16541276, 18381579, 18381580]; 17alpha-hydroxyprogesterone [PMID 7893148, 10406467].
- 3alpha-hydroxy-5beta-pregnan-20-one is used to produce 5alpha-pregnane-3,20-dione.
- 17alpha-hydroxyprogesterone is used to produce 21-Deoxycortisol, acceptor; 11-deoxycortisol [PMID 3038528, 3487786, 16541276, 18381579, 18381580].
- cortisol is used to produce 11b,17a,21-Trihydroxypreg-nenolone, Dihydrocortisol; cortisone [PMID 1885595, 2889032, 7859916, 11673786, 15466942].
- 17,21-dihydroxy-5beta-pregnane-3,11,20-trione is used to produce Urocortisone, cortisone.
- 17alpha,21-dihydroxypregnenolone is used to produce 11-deoxycortisol, 11b,17a,21-Trihydroxypreg-nenolone, 17alpha-hydroxypregnenolone.
- 21-hydroxypregnenolone is used to produce 11-deoxycorticosterone.
- tetrahydrocortisol is used to produce Dihydrocortisol.
- 11-deoxycortisol is used to produce cortisol [PMID 1741400, 2592361, 9536209, 15755848].
- 17alpha-hydroxypregnenolone is used to produce 17alpha-hydroxyprogesterone [PMID 12205101]; 17alpha,21-dihydroxypregnenolone.
- 5alpha-pregnane-3,20-dione is used to produce 3alpha-hydroxy-5beta-pregnan-20-one, progesterone.
- 22b-Hydroxycholesterol is used to produce (20R,22R)-20,22-dihydroxycholesterol.
- (20R)-17alpha,20-dihydroxycholesterol is used to produce 17alpha-hydroxypregnenolone, 4-methylpentanal.
- 5beta-dihydroaldosterone is used to produce 3alpha,11beta,21-Trihydroxy-20-oxo-5beta-pregnan-18-al, aldosterone.
- Tetrahydrocorticosterone is used to produce 11b,21-Dihydroxy-5b-pregnane-3,20-dione, 3a,21-Dihydroxy-5b-pregnane-11,20-dione.
- AKR1C4 controls production of 11b,21-Dihydroxy-5b-pregnane-3,20-dione, 17,21-dihydroxy-5beta-pregnane-3,11,20-trione, 21-Hydroxy-5b-pregnane-3,11,20-trione, 3alpha,11beta,21-Trihydroxy-20-oxo-5beta-pregnan-18-al, 3alpha-hydroxy-5beta-pregnan-20-one, 5alpha-pregnane-3,20-dione, Dihydrocortisol, Tetrahydrocorticosterone, Urocortisone, tetrahydrocortisol.
- AKR1D1 controls production of 17,21-dihydroxy-5beta-pregnane-3,11,20-trione, Dihydrocortisol, aldosterone, cortisol, cortisone, progesterone; 5alpha-pregnane-3,20-dione [PMID 18624455].
- CYP11A1 controls production of (20R,22R)-20,22-dihydroxycholesterol [PMID 3024157, 9578606]; 17alpha-hydroxypregnenolone, 20-hydroxycholesterol, 22b-Hydroxycholesterol; pregnenolone [PMID 11226075, 16054388, 16232916, 19900470]; 4-methylpentanal [PMID 16232916].
- CYP11B1 controls production of 11b,17a,21-Trihydroxypreg-nenolone, 18-hydroxycorticosterone, 21-Deoxycortisol; corticosterone [PMID 16054388]; cortisol [PMID 1741400, 2592361, 9536209, 16054388, 19900470, 22172629].
- CYP11B2 controls production of 11b-Hydroxyprogesterone; aldosterone [PMID 1741400, 2256920, 2592361, 12525251, 12783697, 15731365 and 4 more].
- CYP17A1 controls production of (20R)-17alpha,20-dihydroxycholesterol, 11b-Hydroxyprogesterone, acceptor, electron donor; 17alpha-hydroxyprogesterone [PMID 7893148, 10406467, 16030167, 17194026, 17386955, 21427057 and 1 more]; 17alpha-hydroxypregnenolone [PMID 7893148, 10406467, 16030167, 17194026, 17386955, 29100959].
- CYP21A2 controls production of 17alpha,21-dihydroxypregnenolone, 17alpha-hydroxypregnenolone, 21-hydroxypregnenolone, acceptor, corticosterone, cortisol, water; 11-deoxycorticosterone [PMID 1864962, 3038528, 3487786, 16541276, 17194026, 18381579 and 1 more]; 11-deoxycortisol [PMID 1864962, 3038528, 3487786, 16541276, 18381579, 18381580].
- HSD11B1 controls production of 3a,21-Dihydroxy-5b-pregnane-11,20-dione.
- HSD11B2 controls production of cortisone [PMID 1885595, 2889032, 7859916, 11673786, 15466942, 17515840 and 2 more]; 11-dehydrocorticosterone.
- HSD3B1 controls production of 11-deoxycorticosterone, 11-deoxycortisol, NADH, hydron; progesterone [PMID 1944309, 2243100, 2770297, 12832414, 16023337, 16054388]; 17alpha-hydroxyprogesterone [PMID 2243100, 12205101].
- HSD3B2 controls production of 11b,17a,21-Trihydroxypreg-nenolone, cortisol.
- 11b-Hydroxyprogesterone reacts with electron donor.
- 21-Deoxycortisol reacts with acceptor, electron donor.
- electron donor reacts with 17alpha-hydroxyprogesterone, dioxygen, pregnenolone, progesterone.
- dioxygen reacts with progesterone.
- NAD(+) reacts with pregnenolone.

Genes (11): AKR1C4, AKR1D1, CYP11A1, CYP11B1, CYP11B2, CYP17A1, CYP21A2, HSD11B1, HSD11B2, HSD3B1, HSD3B2
Small molecules (42): (20R)-17alpha,20-dihydroxycholesterol; (20R,22R)-20,22-dihydroxycholesterol; 11-dehydrocorticosterone; 11-deoxycorticosterone; 11-deoxycortisol; 11b,17a,21-Trihydroxypreg-nenolone; 11b,21-Dihydroxy-5b-pregnane-3,20-dione; 11b-Hydroxyprogesterone; 17,21-dihydroxy-5beta-pregnane-3,11,20-trione; 17alpha,21-dihydroxypregnenolone; 17alpha-hydroxypregnenolone; 17alpha-hydroxyprogesterone; 18-hydroxycorticosterone; 20-hydroxycholesterol; 21-Deoxycortisol; 21-Hydroxy-5b-pregnane-3,11,20-trione; 21-hydroxypregnenolone; 22b-Hydroxycholesterol; 3a,21-Dihydroxy-5b-pregnane-11,20-dione; 3alpha,11beta,21-Trihydroxy-20-oxo-5beta-pregnan-18-al; 3alpha-hydroxy-5beta-pregnan-20-one; 4-methylpentanal; 5alpha-pregnane-3,20-dione; 5beta-dihydroaldosterone; Dihydrocortisol; NAD(+); NADH; Tetrahydrocorticosterone; Urocortisone; acceptor; aldosterone; cholesterol; corticosterone; cortisol; cortisone; dioxygen; electron donor; hydron; pregnenolone; progesterone; tetrahydrocortisol; water